A drug group

[Class]
  Antineoplastic
  DG01918  Tyrosine kinase inhibitor
  DG03161  BCR-ABL inhibitor
  Metabolizing enzyme substrate
  DG01633  CYP3A/CYP3A4 substrate
  DG02913  CYP3A4 substrate

The drug group described above: Imatinib
KEGG drug group DG00710

[Members]
  D08066  Imatinib (INN)
  D01441  Imatinib mesylate (USAN); Imatinib mesilate (JAN)  <JP/US>

[Comment]
  ATC code: L01EA01
